Signal integration in the (m)TORC1 growth pathway
Signal integration in the (m)TORC1 growth pathway. Kailash Ramlaul, et al. Front Biol (Beijing). ;13(4):237-262. PMC7116063, F7

Besides the well-characterized regulation of protein synthesis and autophagy by mTORC1, mTOR also forms a plasma membrane-localized, functionally segregated and rapamycin-insensitive complex called mTORC2, which controls cytoskeletal organization pathways and coordinates cell survival with cellular metabolism. mTORC2 is also a key activator of protein kinase Akt, which inhibits TSCC and therefore activates mTORC1 through Rheb. On the lysosome, the Ragulator complex interacts with several lysosomally-localized proteins, including the v-ATPase, SLC38A9, NPC1 and BORC complex, coordinating wider metabolism and lysosomal biogenesis and positioning to mTORC1 signaling. Additionally, the FLCN-FNIP complex also regulates lysosome positioning through interaction with Rab-RILP complexes. The GATOR2 complex interchanges subunits with the NPC and COPII vesicle coat, and alongside KICSTOR, which also features similar architectures, may have roles in lysosome-endosome and/or lysosome-autophagosome tethering and fusion. As recently determined, GATOR1 exhibits two modes of interaction with RagA/B and this interplay may endow the Rag signaling axis with unique properties. Finally, the Rag and Rheb GTPases both feature GAPs, and there is evidence supporting the role of Ragulator as a RagA/B GEF, however GEFs have not been conclusively identified for RagC/D or Rheb. The Rheb-GEF may localize to the Golgi, which is postulated to be the site of Rheb activation.

Candidate Homo sapiens genes, from OCR of the figure and alias matching: CASTOR1, SESN2, RHEB, SLC38A9, NPC1, RILP, FLCN
